Automatic matches of the figure's words to Homo sapiens gene names (unchecked): GRIN1, GRIN2C, GRIN2D, GRIN3B, GRIN2A, IDO1, TSTD1, GRIN2B, KMO, GRIN3A

Caption: Vitamin D and its receptor (VDR) in the cytokine-mediated onset of depression. (A) Stress and/or infection activate the inflammatory response resulting in inflammatory cytokines production. These cytokines can trigger the kynurenine (KYN) pathway by stimulating indoleamine 2, 3-dioxygenase (IDO). Therefore, tryptophan enters the KYN pathway instead of the serotonergic pathway, resulting in the depletion of monoamines. Once the KYN pathway is triggered, kynurenic acid (KA) in astrocytes and quinolinic acid (QUIN) in microglia are synthesized. QUIN contributes to the activation of N-methyl-D-aspartate receptor (NMDAr) itself and by inhibiting glutamate re-uptake, resulting in excessive extracellular glutamate, inducing further NMDAr agonism. Excessive NMDAr activation leads to the disruption of the glutamatergic system, a key pathological feature in mood disorders. (B) The binding of vitamin D to VDR in a number of immune cells (e.g., macrophages, neutrophils, dendritic cells, B cells, T cells, astrocytes and microglia) leads to attenuation of the inflammatory response and stimulation of anti-microbial peptides production, potentially ameliorating symptoms of mood disorders. However, certain pathogens can also block or modulate epigenetic VDR activity.
Paper: Glia in the cytokine-mediated onset of depression: fine tuning the immune response. Wendy K. Jo, et al. Front Cell Neurosci. 2015;9:268. PMC4498101, F1
Pathway figure: Vitamin D and its receptor (VDR) in the cytokine-mediated onset of depression
